Pathway: tricarboxylic acid cycle
Organism: Xanthomonas oryzae pv. oryzae (strain MAFF 311018)

Class: Carbohydrate metabolism

Sub-pathway: succinate from succinyl-CoA (ligase route)
Step 1 of 1: Succinate--CoA ligase [ADP-forming] subunit beta, gene sucC (XOO1476), UniProt Q2P5E6, EC 6.2.1.5
  succinyl-CoA + ADP + phosphate => succinate + ATP + CoA [RHEA:17661]
  succinyl-CoA + GDP + phosphate => GTP + succinate + CoA [RHEA:22120]
  Cofactors: Mg(2+)
  Evidence for the pathway: by sequence model
